TRYPSINOGENS (cpd28240) in ModelSEED biochemistry

formula C12H25N3O2R2, charge 2; SMILES *[NH2+][C@@H](CCCC[NH3+])C(=O)N[C@H](C(*)=O)[C@@H](C)CC

Synonyms: trypsinogen

MetaCyc TRYPSINOGENS

Consumed in:
- H2O + TRYPSINOGENS <=> Peptides + trypsins (rxn18117, EC 3.4.21.9)
- H2O + TRYPSINOGENS <=> Alpha-Trypsin-Chain-2 + Alpha-trypsin-chain-1 (rxn46394, EC 3.4.21.9)